Automatic matches of the figure's words to Homo sapiens gene names (unchecked): CDC25C, CCNB1, BAX

Caption: . A schematic diagram of the pathways by which PP inhibits cell growth in triple-negative breast cancer.
Paper: Anti-proliferation of triple-negative breast cancer cells with physagulide P: ROS/JNK signaling pathway induces apoptosis and autophagic cell death. Pei Yu, et al. Oncotarget. 2017 Sep 8;8(38):64032-64049. PMC5609982, F10
Pathway figure: Anti-proliferation of triple-negative breast cancer cells with physagulide P: ROS/JNK signaling pathway induces apoptosis and autophagic cell death
